Reaction: S-Adenosyl-L-methionine + Isoliquiritigenin <-> S-Adenosyl-L-homocysteine + 2'-O-Methylisoliquiritigenin (SABIO-RK)
KEGG Reaction: R07242
MetaNetX Reaction: MNXR110927
Rhea Reaction: 21611 21610 21609 21608
MetaCyc Reaction: RXN-3501

Medicago sativa: isoliquiritigenin 2'-O-methyltransferase (EC 2.1.1.154).
  S-Adenosyl-L-methionine + Isoliquiritigenin => 2'-O-Methylisoliquiritigenin + S-Adenosyl-L-homocysteine; rate law Sequential Bi Bi; pH 9, 30 °C; Km(Isoliquiritigenin) 2.2e-06 M, concentration(Isoliquiritigenin) 5.5e-07 to 5e-06 M, concentration(S-Adenosyl-L-methionine) 8.3e-06 to 7.5e-05 M, concentration(unknown compound) 0.00051 mg/ml, Vmax 7.4e-06 katal g^-1, Km(S-Adenosyl-L-methionine) 1.77e-05 M
  S-Adenosyl-L-methionine + Isoliquiritigenin => S-Adenosyl-L-homocysteine + 2'-O-Methylisoliquiritigenin; rate law Noncompetitive product inhibition; pH 9, 30 °C; Ki(2'-O-Methylisoliquiritigenin) 6.52e-05 M, concentration(unknown compound) 0.00096 mg/ml, concentration(Isoliquiritigenin) 5.5e-07 to 5e-06 M, concentration(S-Adenosyl-L-methionine) 0.00022 M, concentration(2'-O-Methylisoliquiritigenin) 0 to 0.0001 M
Medicago sativa: isoliquiritigenin 2'-O-methyltransferase (EC 2.1.1.154), P93324. Source: Identification, purification, and characterization of S-adenosyl-L-methionine: isoliquiritigenin 2'-O-methyltransferase from alfalfa (Medicago sativa L.) (PMID 1731632).
  S-Adenosyl-L-methionine + Isoliquiritigenin => S-Adenosyl-L-homocysteine + 2'-O-Methylisoliquiritigenin; tissue cell culture; rate law Competitive product inhibition; pH 9, 30 °C; concentration(S-Adenosyl-L-homocysteine) 0 to 1e-05 M, concentration(S-Adenosyl-L-methionine) 8.3e-06 to 7.5e-05 M, concentration(Isoliquiritigenin) 0.0001 M, concentration(unknown compound) 0.00051 mg/ml, Ki(S-Adenosyl-L-homocysteine) 2.2e-06 M